The lysosomal enzyme-targeting pathway
A role for inherited metabolic deficits in persistent developmental stuttering. Changsoo Kang, et al. Mol Genet Metab. ;107(3):276-280. PMC3483359, F1

The lysosomal enzyme-targeting pathway. In a first step, GNPTAB/G transfers GlcNAc-1-phosphate from UDP-GlcNAc onto the terminal mannose of N-linked oligosaccharides. In a second step, the GlcNAc residue is cleaved off by NAGPA, thereby uncovering the mannose-6-phosphate targeting signal.

Possible Homo sapiens genes, matched automatically to the figure's text: NAGPA, GNPTG, GNPTAB
